One subsystem of Lesiczka2024 - Genome-scale Metabolic Model Midichloria mitochondrii (BioModels MODEL2404170001), a genome-scale metabolic model of Candidatus Midichloria mitochondrii: 2 reactions and 2 genes.
The model assigns no subsystems; reactions are grouped by the KEGG pathway of their KEGG reaction, so a group may be only a fragment of its pathway.

1. Alanine racemase, EC 5.1.1.1
   L-Alanine ⇌ D-Alanine  (cytosol)
   Genes: Ir9_Mm_01094

2. D-alanine-D-alanine ligase (reversible), EC 6.3.2.4
   2 D-Alanine + ATP ⇌ ADP + D-Alanyl-D-alanine + H+ + Phosphate  (cytosol)
   Genes: Ir9_Mm_01276

Genes: Ir9_Mm_01276, Ir9_Mm_01094

Subsystem: D-Alanine metabolism